Subunit: GORASP1
Organism: Homo sapiens

Complexes listed under this subunit:
GORASP1 x2 [PDB; PDB:6g8w]
GM130-GRASP65 complex: GOLGA2, GORASP1 [CORUM, ComplexPortal, PDB, hu.MAP; PMID 14755292, 29225785, 16489344, 26363069; PDB:4rey, PDB:4REY]